Curated chemical-gene interactions, Comparative Toxicogenomics Database
Organism: Gambusia affinis

The compound results in decreased expression of mRNA:
- ARA, CYP1A, MT (PMID 22353216)

The compound results in increased expression of mRNA:
- ESR1 (PMID 22353216)

Compound: Estradiol (MeSH D004958)
